CA5AP1 (Homo sapiens): relations recorded in Comparative Toxicogenomics Database

CA5AP1 is affected by benzo[a]pyrene [PMID 26238291].